sucrose
Type: small molecule
Organism: Homo sapiens
Identifier: CHEBI:17992

Curated causal relations that act on it:
TAS1R1-TAS1R3 type 1 taste receptor complex (complex: TAS1R3, TAS1R1) up-regulates the activity of sucrose (small molecule) by binding.
  Evidence (PMID 40339580; Homo sapiens): The receptor, composed of two GPCR subunits, one unique (TAS1R2) and one shared with the umami receptor (TAS1R3), has the essential role of detecting and driving appetitive and consummatory responses to the most basic sources of metabolic energy (e.g., glucose, sucrose, lactose, and other sugars). Future studies determining the structure of the sweet receptor in the presence of sucrose, glucose, lactose, and other natural sugars will help uncover the nature of the interactions between the TAS1R2 VFT and sugars, further highlighting the evolutionary refinement and functional versatility of the binding pocket in accommodating such a wide range of millimolar-affinity ligands.

TAS1R2-TAS1R3 type 1 taste receptor complex (complex: TAS1R3, TAS1R2) up-regulates the activity of sucrose (small molecule) by binding.
  Evidence (PMID 40339581; Homo sapiens): The receptor, composed of two GPCR subunits, one unique (TAS1R2) and one shared with the umami receptor (TAS1R3), has the essential role of detecting and driving appetitive and consummatory responses to the most basic sources of metabolic energy (e.g., glucose, sucrose, lactose, and other sugars). Future studies determining the structure of the sweet receptor in the presence of sucrose, glucose, lactose, and other natural sugars will help uncover the nature of the interactions between the TAS1R2 VFT and sugars, further highlighting the evolutionary refinement and functional versatility of the binding pocket in accommodating such a wide range of millimolar-affinity ligands.